Control of Alternative Splicing in Immune Responses: Many Regulators, Many Predictions, Much Still to Learn
Control of Alternative Splicing in Immune Responses: Many Regulators, Many Predictions, Much Still to Learn. Nicole M. Martinez, et al. Immunol Rev. ;253(1):216-236. PMC3621013, Fig. 5

Summary of several known kinases (blue/purple diamonds) and RNA binding factors (orange/red ovals) that have been shown to be regulated in response to antigen (Ag) stimulation or Fas Ligand (FasL) signaling in T cells, and the genes (text) that they regulate. Solid arrows and lines indicate direct activities, dotted arrows/lines indicate known relationships that are likely indirect. ‘other’ indicates the fact that there are likely many other signaling pathways that are also involved in mediating antigen-induced changes in AS that are yet to be discovered. Question marks are meant to emphasize that although each signaling pathway so far has only been linked to regulation of 1–2 genes, each branch likely regulates a program of co-regulated genes. Cross-coordination between branches is also anticipated, as observed for CD45. See text for detailed description of each pathway.

Automatic matches of the figure's words to Homo sapiens gene names (unchecked): FASTK, HNRNPLL, CELF2, CD44, LEF1
